MNXR120476: type IV protein arginine methyltransferase

Reaction: S-adenosyl-L-homocysteine + N(5)-methyl-arginine residue = S-adenosyl-L-methionine + Protein-L-arginine
Not balanced or not checked.
Compounds:
- S-adenosyl-L-homocysteine (MNXM1102167; chebi:57856), C14H20N6O5S, charge 0, SMILES NC1=NC=NC2=C1N=CN2[C@@H]1O[C@H](CSCC[C@H]([NH3+])C(=O)[O-])[C@@H](O)[C@H]1O
- N(5)-methyl-arginine residue (MNXM163435; chebi:88222), C7H15N4O*2, charge 1, SMILES [*]N[C@@H](CCCN(C)C(N)=[NH2+])C([*])=O
- S-adenosyl-L-methionine (MNXM1363767; chebi:59789), C15H23N6O5S, charge 1, SMILES C[S+](CC[C@H]([NH3+])C(=O)[O-])C[C@H]1O[C@@H](N2C=NC3=C2N=CN=C3N)[C@H](O)[C@@H]1O
- Protein-L-arginine (MNXM146517; keggC:C00613), C7H13N5O2*2, charge 0, SMILES [*]NC(=O)[C@H](CCCNC(=N)N)NC([*])=O
EC numbers: 2.1.1.322 (type IV protein arginine methyltransferase)

The same reaction in each source database:
- MetaCyc RXN-16890: S-adenosyl-L-methionine + a [protein]-L-arginine => S-adenosyl-L-homocysteine + [protein]-N5-methyl-L-arginine + H+
